Glutathione conjugation leading to reproductive dysfunction via oxidative stress
Adverse outcome pathway 492, AOP-Wiki. Short name: Glutathione conjugation leading to reproductive dysfunction

Abstract:
Here, an Adverse Outcome Pathway (AOP) is proposed for reproductive dysfunction via oxidative stress, which is motivated by the current understanding of the role of oxidative stress in reproductive disorders. The AOP was developed based on OECD's guide no. 184 and the specific considerations of OECD Users' handbook supplement to the guidance document for developing and assessing AOPs (no. 233).
According to qualitative and quantitative experimental data that were evaluated, GSH conjugation is the first upstream Key Event (KE) of this AOP, triggering oxidative stress (OS). This event causes depletion of GSH basal levels (KE2). Consequently, this reduction of free GSH induces an increase of ROS (KE3) generated by natural cellular metabolic processes (cellular respiration) of the organisms. As expected, the intensified growth of these reactive species' levels, in turn, induces an increase of lipid peroxidation (KE4). This KE, consequently, leads to a rise in the amount of toxic substances, such as malondialdehyde and hydroxynonenal. Both are intrinsically associated with the decrease in the quality and competence of gamete cell division, and, consequently, cause impairment of fertility (KE5 and Adverse Outcome).

Events in order:
1. Molecular initiating event: Conjugation, GSH [cellular level]
2. Key event: Depletion, GSH [cellular level]
3. Key event: Increase, Reactive oxygen species [cellular level]
4. Key event: Increase, Lipid peroxidation [molecular level]
5. Adverse outcome: decreased, Fertility [individual level]

Causal links:
- Conjugation, GSH leads to Depletion, GSH (adjacent, evidence high, quantitative understanding high)
- Depletion, GSH leads to Increase, Reactive oxygen species (adjacent, evidence high, quantitative understanding high)
- Increase, Reactive oxygen species leads to Increase, Lipid peroxidation (adjacent, evidence high, quantitative understanding high)
- Increase, Lipid peroxidation leads to decreased, Fertility (adjacent, evidence high, quantitative understanding high)

Prototypical stressors: atrazine (CAS 1912-24-9); Mercuric chloride (CAS 7487-94-7); Diethyl maleate (CAS 141-05-9)

Taxa (evidence): mammals (high), fish (high)
Life stages: Adults (high)
Sex: Unspecific (high)

Background:
This AOP was developed for the project "CHRONIC TOXICITY OF PESTICIDES IN DRINKING WATER IN PARAÍBA (TRIGGER): IDENTIFYING THE TRIGGERS OF A SILENT EPIDEMIC," financed by the "Fundação de Apoio à Pesquisa do Estado da Paraíba (FAPESQ-PB)." The project aims to understand how oxidative stress and reproductive toxicity can be triggered in animals by aquatic pollutants, such as atrazine

Development strategy:
The first step in developing this AOP was to conduct a literature review to gather toxicological data on the herbicide atrazine's impact on aquatic vertebrates in relation to oxidative stress and reproductive toxicity.
We used keywords such as "atrazine," "fish," "oxidative stress," and "reproductive toxicity" to search databases like ScienceDirect and PubMed. Screening of studies was based on analyzing titles and abstracts, and only articles published in indexed journals and written in English were considered.
Upon analyzing the works, evidence was found indicating that one of the primary detoxification mechanisms of atrazine in fish involved its conjugation with reduced glutathione (GSH), and a direct relationship was observed between oxidative damage and reproductive toxicity caused by the herbicide in this taxonomic group.
Subsequently, we conducted another review using the keywords "oxidative stress" and "infertility" in specialized literature and confirmed a close relationship between oxidative stress and infertility not only in fish but also in mammals and birds. Furthermore, it was noted that GSH plays a crucial role in ensuring the reproductive success of animals, including humans.
In this context, impaired fertility and GSH conjugation were hypothesized as Adverse Outcome (AO) and Molecular Initiating Event (MIE), respectively, for this AOP. Subsequently, increased ROS and increased lipid peroxidation were selected as key intermediate events.
Finally, to assess the weight of evidence for the AOP, we conducted a literature review to include toxicological data not only for atrazine but also for mercury and diethyl maleate (as they activate AO through the same mechanism), this time without taxon restrictions. Additionally, for quantitative understanding, data on response-response relationships from pairs of adjacent KEs were utilized.

Regulatory relevance (decreased, Fertility):
Under REACH, information on reproductive toxicity is required for chemicals with an annual production/importation volume of 10 metric tonnes or more. Standard information requirements include a screening study on reproduction toxicity (OECD TG 421/422) at Annex VIII (10-100 t.p.a), a prenatal developmental toxicity study (OECD 414) on a first species at Annex IX (100-1000 t.p.a), and from March 2015 the OECD 443(Extended One-Generation Reproductive Toxicity Study) is reproductive toxicity requirement instead of the two generation reproductive toxicity study (OECD TG 416). If not conducted already at Annex IX, a prenatal developmental toxicity study on a second species at Annex X (≥ 1000 t.p.a.).
Under the Biocidal Products Regulation (BPR), information is also required on reproductive toxicity for active substances as part of core data set and additional data set (EU 2012, ECHA 2013). As a core data set, prenatal developmental toxicity study (EU TM B.31) in rabbits as a first species and a two-generation reproduction toxicity study (EU TM B.31) are required. OECD TG 443 (Extended One-Generation Reproductive Toxicity Study) shall be considered as an alternative approach to the multi-generation study.) According to the Classification, Labelling and Packaging (CLP) regulation (EC, 200; Annex I: 3.7.1.1): a) “reproductive toxicity” includes adverse effects on sexual function and fertility in adult males and females, as well as developmental toxicity in the offspring; b) “effects on fertility” includes adverse effects on sexual function and fertility; and c) “developmental toxicity” includes adverse effects on development of the offspring.

Overall assessment:
Biological plausibility, empirical support and quantitative understanding of the KERs and the evidence that uphold essentialities of KEs in this AOP were analyzed together for the overall assessment of an AOP. In this case, overall assessment (WoE) of the general biological plausibility and of the empirical support of KERs was considered as high for this AOP, as well as essentiality, once for this criterion the first four KEs that trigger the AO are also classified as such. Finally, although the amount of data that support each of the relations differed considerably among them in number, it was possible to obtain an overview about the quantitative comprehension of the KERs, as well as understand their mechanisms. Nevertheless, it is suitable to suggest that more data must be generated, with regard to KER 2879, in order to improve comprehension of this relation among different taxonomic groups.

Domain of applicability:
Empirical domain of applicability
Sex: The AOP is applicable to males and females.
Life stages: All life stages are relevant to this AOP.
Taxonomic: The assumed empirical domain of applicability of this AOP is fish and mammals.
Biologically plausible domain of applicability
All the key events described should be conserved among animal species, suggesting that the AOP may also have relevance for amphibians, reptiles, birds and and invertebrates with sexual reproduction. However, interspecies differences are possible because the effectiveness of GSH conjugation as a detoxification mechanism may depend on the species and the specific chemical being considered (Summer et al., 1979).

Essentiality of the key events:
After blocking the synthesis of GSH with the inhibitor buthionine sulfoximine (BSO) – at a dose of 2 mmol/kg at 12-hour intervals for 7 days – male rats (4 months old) experienced a dramatic decrease in GSH levels. In the seminal vesicles, there was a depletion of 71% in the content, while in the epididymal tissues, this depletion was more severe: 81% in the caput, 87% in the corpus, and 92% in the cauda of the epididymis. Furthermore, the enzymatic activity of catalase increased significantly in the epididymal tissues, while, on the other hand, the activity of manganese superoxide dismutase (Mn SOD) and glutathione peroxidase (GPX) decreased in the seminal vesicle. Additionally, the sperm motility of the animals was reduced (Zubkova et al., 2004).
In another in vivo study, the administration of BSO for 35 days in BALB/c mice at 8 weeks of age – at 2 mmol/kg/day – caused a decrease in GSH content, as well as in catalase (CAT), SOD, and GPX activity. Meanwhile, the MDA content in the testes increased considerably, and a reduction in fertility was recorded through a decrease in normal sperm and sperm motility and an increase in abnormal sperm (Sajjadian et al., 2014). Moreover, according to Lopez and Luderer (2004), rats treated with BSO 5 mmol/kg body weight twice a day showed both a decrease in GSH content and an increase in atretic antral follicles in the ovaries. On the other hand, rats treated with BSO 4 mmol/kg of body weight twice a day showed significantly decreased levels of GSH and enzymatic activity of CAT, SOD, and GPX in blood and erythrocytes, as well as increased levels of MDA. However, glutathione-monoester therapy during exposure promoted the recovery of levels and activity of these oxidative stress markers in animals treated with BSO (Rajasekaran et al., 2004).
In male Nrf2-/- knockout mice, there was a reduction in gene expression levels of antioxidant enzymes in the testis and epididymis, including catalytic glutamate cysteine ligase (Gclc), glutamate cysteine ligase modifying subunit (Gclm) – the rate-limiting enzyme in GSH synthesis – glutathione transferase m1 (Gstm1), Gstm2, Gsta3, and Sod2, as well as a depletion in GSH concentration and GPX activity compared to wild-type males. In addition, MDA levels were shown to be significantly increased, while fertility was reduced by the decrease in the number of litters and pups (Nakamura et al., 2010). Furthermore, Nakamura et al. (2011) showed that Gclm null female mice show a decrease in GSH content in ovulated oocytes and a decrease in fertility through the reduction of litter and offspring production. Additionally, Lim et al. (2015) found a drop in GSH levels and Nernst potential (Eh) (indicating oxidative stress), an increase in 4-hydroxynonenal (4-HNE), and a decline in ovarian follicles in Gclm null female mice. Besides this, Lim et al. (2020) showed that female mice lacking the Gclm gene show depleted GSH concentrations and a reduction in the number of healthy follicles.
Moreover, Garratt et al. (2013) showed that Sod1-/- mice have impaired sperm motility and in vivo fertilization compared to WT animals. Furthermore, Imai et al. (2009) showed that spermatocyte-specific Gpx4-/- knockout mice are completely infertile, whereas GPx4+/− and transgenic rescued Gpx4-/- knockout mice were fully fertile. Additionally, according to Schneider et al. (2009), mGpx4-/- (mitochondrial GPx4) knockout mice are infertile and have less motile and progressive sperm compared to WT.
Table 2: Summary of in vivo studies with fertility endpoints for chemical inhibitors or gene knockout experiments as evidence to support the essentiality of KEs.
Study | Treatment | GSH | ROS | Lipid peroxidation | Fertility
Zubkova et al., 2004 | 2 mmol/kg BSO 7 d rat (Young) | ↓content | ↑CAT, total SOD, Mn SOD and GPx activity | − | ↓via spermatozoal motility
2 mmol/kg BSO 7 d rat (Old) | ↓content | ↑via CAT activity | − | ↓via spermatozoal motility
Sajjadian et al., 2014 | 2 mmol/kg/day BSO 35 d mice | ↓content | ↑ via CAT, GPx and SOD units | ↑ via MDA | ↓via sperm motility and increase of abnormal sperms
Lopez and Luderer, 2004 | 5 mmol/kg BSO 24 h rat | ↓content | − | − | ↓via atretic antral follicles
Nakamura et al., 2010 | Nrf2-/- knockout mice | ↓content | ↑ via Gclc, Gclm, Gstm1, Gstm2, Gsta3 and SOD2 gene expression and GPx units | ↑ via MDA and HAE* | ↓via sperm counts, sperm motility, litters and offspring
Nakamura et al. 2011 | Gclm-/- null mice | ↓content | − | − | ↓via litter and offspring
Lim et al. 2015 | Gclm-/- null mice | ↓content | ↑ via Nernst potential (Eh) | ↑ via 4-HNE | ↓via ovarian follicles
Lim et al. 2020 | Gclm-/- null mice | ↓content | − | | ↓via healthy follicles
Garratt et al. 2013 | Sod1-/- knockout mice | − | − | − | ↓via sperm motility, fertility rates
Schneider et al. 2009 | mGPx -/-knockout mice | − | − | − | ↓via sperm motility and litter
Imai et al. 2009 | mGPx -/-knockout mice | − | − | − | ↓via sperm count, motility, fertility rates

Weight of evidence:
Several chemicals that undergo GSH conjugation at high concentrations cause depletion of GSH supplies in the liver and other tissues (D’Souza, Francis, and Andersen 1988; D’Souza and Andersen 1988; Csanády et al. 1996; Mulder and Ouwerkerk-Mahadevan 1997; Fennell and Brown 2001).
Diethyl maleate at 0.1, 0.5, 1, 2.5, and 5 mM for five hours caused GSH depletion in hepatocytes at all concentrations in a dose-dependent manner. However, only 5 mM of the compound was able to consume GSH to the point that this antioxidant was kept below detection levels (4%) and led to overproduction of ROS (Tirmenstein et al. 2000).
Adult rats treated with BSO 20 and 30 mM for 10 days diligently showed a reduction of, respectively, 44.25% and 60.14% of liver GSH content, while H2O2 levels underwent an augmentation of 42 and 60%, in that order (Ford et al. 2006).
For instance, empirical evidence shows that rat hepatocytes begin ROS production after the first 30 minutes of DEM exposition (5 mM), growing linearly for all the remaining time, whereas the increase in products of lipid peroxidation (TBARS) starts only from the first hour of exposure (Tirmenstein et al. 2000).
Experimental evidence showed that the lipid peroxidation product 4-HNE, at 0, 5, 10, 20, 30, and 50 µM, induces a dose-dependent decrease in meiotic competence during in vitro oocyte maturation, as well as aneuploidies in germinal vesicle (GV) oocytes from 20 µM of 4-HNE (Mihalas et al. 2017).
BSO for 35 days in BALB/c mice at 8 weeks of age – at 2 mmol/kg/day – caused a decrease in GSH content, as well as in catalase (CAT), SOD, and GPX activity. Meanwhile, the MDA content in the testes increased considerably, and reduction in fertility was recorded through a decrease in normal sperm and sperm motility and an increase in abnormal sperm (Sajjadian et al., 2014).
In male Nrf2-/- knockout mice, there was a reduction in gene expression levels of antioxidant enzymes in the testis and epididymis, including catalytic glutamate cysteine ligase (Gclc), glutamate cysteine ligase modifying subunit (Gclm) – the rate-limiting enzyme in GSH synthesis – glutathione transferase m1 (Gstm1), Gstm2, Gsta3, and Sod2, as well as a depletion in GSH concentration and GPX activity compared to wild-type males. In addition, MDA levels were shown to be significantly increased, while fertility was reduced by the decrease in the number of litters and pups (Nakamura et al., 2010).
Lim et al. (2015) found a drop in GSH levels and Nernst potential (Eh) (indicating oxidative stress), an increase in 4-hydroxynonenal (4-HNE), and a decline in ovarian follicles in Gclm null female mice.

Known modulating factors:
Modulating Factor (MF) | Influence or Outcome | KER(s) involved
Biflavonone-kolaviron | prevent GSH depletion | KER 2877
vitamin E | prevent GSH depletion | KER 2877
vitamin E | restores the activity of antioxidant enzymes | KER 2878
vitamin E | prevent lipid peroxidation | KER 2460
vitamin C | prevent lipid peroxidation | KER 2460

References:
D’Souza, R. W., and M. E. Andersen. 1988. “Physiologically Based Pharmacokinetic Model for Vinylidene Chloride.” Toxicology and Applied Pharmacology 95 (2): 230–40.
D’Souza, R. W., W. R. Francis, and M. E. Andersen. 1988. “Physiological Model for Tissue Glutathione Depletion and Increased Resynthesis after Ethylene Dichloride Exposure.” The Journal of Pharmacology and Experimental Therapeutics 245 (2): 563–68.
Csanády, G. A., P. E. Kreuzer, C. Baur, and J. G. Filser. 1996. “A Physiological Toxicokinetic Model for 1,3-Butadiene in Rodents and Man: Blood Concentrations of 1,3-Butadiene, Its Metabolically Formed Epoxides, and of Haemoglobin Adducts--Relevance of Glutathione Depletion.” Toxicology 113 (1-3): 300–305.
Mulder, G. J., and S. Ouwerkerk-Mahadevan. 1997. “Modulation of Glutathione Conjugation in Vivo: How to Decrease Glutathione Conjugation in Vivo or in Intact Cellular Systems in Vitro.” Chemico-Biological Interactions 105 (1): 17–34.
Fennell, T. R., and C. D. Brown. 2001. “A Physiologically Based Pharmacokinetic Model for Ethylene Oxide in Mouse, Rat, and Human.” Toxicology and Applied Pharmacology 173 (3): 161–75.
Tirmenstein, M. A., F. A. Nicholls-Grzemski, J. G. Zhang, and M. W. Fariss. 2000. “Glutathione Depletion and the Production of Reactive Oxygen Species in Isolated Hepatocyte Suspensions.” Chemico-Biological Interactions 127 (3): 201–17.
Ford, Rebecca J., Drew A. Graham, Steven G. Denniss, Joe Quadrilatero, and James W. E. Rush. 2006. “Glutathione Depletion in Vivo Enhances Contraction and Attenuates Endothelium-Dependent Relaxation of Isolated Rat Aorta.” Free Radical Biology & Medicine 40 (4): 670–78.
Garratt, M., Bathgate, R., de Graaf, S. P., and Brooks, R. C. 2013. “Copper-zinc superoxide dismutase deficiency impairs sperm motility and in vivo fertility.” Reproduction, 146(4), 297-304.
Schneider, M., Forster, H., Boersma, A., Seiler, A., Wehnes, H., Sinowatz, F., ... and Conrad, M. 2009. “Mitochondrial glutathione peroxidase 4 disruption causes male infertility”. The FASEB journal, 23(9), 3233-3242.
Imai, H., Hakkaku, N., Iwamoto, R., Suzuki, J., Suzuki, T., Tajima, Y., ... and Nakagawa, Y. 2009. “Depletion of selenoprotein GPx4 in spermatocytes causes male infertility in mice”. Journal of Biological Chemistry, 284(47), 32522-32532.
Lim, J., Ali, S., Liao, L. S., Nguyen, E. S., Ortiz, L., Reshel, S., and Luderer, U. 2020. “Antioxidant supplementation partially rescues accelerated ovarian follicle loss, but not oocyte quality, of glutathione-deficient mice.” Biology of Reproduction, 102(5), 1065-1079.
Lim, J., Nakamura, B. N., Mohar, I., Kavanagh, T. J., and Luderer, U. 2015. “Glutamate cysteine ligase modifier subunit (Gclm) null mice have increased ovarian oxidative stress and accelerated age-related ovarian failure.” Endocrinology, 156(9), 3329-3343.
Nakamura, B. N., Lawson, G., Chan, J. Y., Banuelos, J., Cortés, M. M., Hoang, Y. D., ... and Luderer, U. 2010. “Knockout of the transcription factor NRF2 disrupts spermatogenesis in an age-dependent manner. Free Radical Biology and Medicine, 49(9), 1368-1379.
Nakamura, B. N., Fielder, T. J., Hoang, Y. D., Lim, J., McConnachie, L. A., Kavanagh, T. J., and Luderer, U. 2011. Lack of maternal glutamate cysteine ligase modifier subunit (Gclm) decreases oocyte glutathione concentrations and disrupts preimplantation development in mice.” Endocrinology, 152(7), 2806-2815.
Lopez, S. G., and Luderer, U. 2004. “Effects of cyclophosphamide and buthionine sulfoximine on ovarian glutathione and apoptosis.” Free Radical Biology and Medicine, 36(11), 1366-1377.
Sajjadian, F., Roshangar, L., Hemmati, A., Nori, M., Soleimani-Rad, S., and Soleimani-Rad, J. 2014. “The effect of BSO-induced oxidative stress on histologic feature of testis: testosterone secretion and semen parameters in mice.” Iranian journal of basic medical sciences, 17(8), 606.
Zubkova, E. V., and Robaire, B. 2004. “Effect of glutathione depletion on antioxidant enzymes in the epididymis, seminal vesicles, and liver and on spermatozoa motility in the aging brown Norway rat.” Biology of reproduction, 71(3), 1002-1008.
Rajasekaran, N. S., Devaraj, N. S., and Devaraj, H. 2004. “Modulation of rat erythrocyte antioxidant defense system by buthionine sulfoximine and its reversal by glutathione monoester therapy.’ Biochimica et Biophysica Acta (BBA)-Molecular Basis of Disease, 1688(2), 121-129.
Summer, K. H., Rozman, K., Coulston, F., and Greim, H. 1979. Urinary excretion of mercapturic acids in chimpanzees and rats. Toxicology and Applied Pharmacology, 50(2), 207-212.